Enzyme: deoxyribonuclease II
EC 3.1.22.1
Class: Hydrolases > Acting on ester bonds > Endodeoxyribonucleases producing 3'-phosphomonoesters
Also called: DNase II; pancreatic DNase II; deoxyribonucleate 3'-nucleotidohydrolase; DNase II; pancreatic DNase II; acid deoxyribonuclease; acid DNase

[Reaction]
Endonucleolytic cleavage to nucleoside 3'-phosphates and 3'-phosphooligonucleotide end-products

[Comment]
Preference for double-stranded DNA.

[Orthologs]
deoxyribonuclease II (DNASE2, K01158): human DNASE2, DNASE2B

[History]
EC 3.1.22.1 created 1961 as EC 3.1.4.6, transferred 1978 to EC 3.1.22.1, modified 1981

[References]
Bernardi G. Spleen acid deoxyribonuclease. In: Cantoni GL, Davies DR (eds). Procedures in Nucleic Acid Research. New York: Procedures in Nucleic Acid Research; 1966. p. 102-121.
